Organism: Homo sapiens
Modification: phosphorylation

Substrates and sites (the sources may list a subunit or partner of the modifying enzyme):
AHNAK: Thr158 [PhosphoSite]
ARHGAP21: Ser131 [PhosphoSite]
ARHGAP23: Ser127 [PhosphoSite]
ARHGEF2: Ser960 [SIGNOR; PMID 17488622]
ATM: Ser1403 [PhosphoSite, RLIMS-P, SIGNOR, Sparser; PMID 22099307, 27493659]
ATP2A2: Ser663 [KEA; PMID 14722118, 15302935, 17081983]
ATXN10: Ser12 [PhosphoSite]
[this protein]: Ser7 [HPRD, PhosphoSite, phosphoELM]; Thr16 [HPRD, PhosphoSite]; Thr232 [HPRD, KEA, PhosphoSite, RLIMS-P, SIGNOR, phosphoELM; PMID 14722118, 16565220, 18767990, 22024163, 22801782, 22990868, 23071152, 23707920, 24344188, 24853431, 26528436, 27074040]
BIRC5: Thr34 [PhosphoSite, REACH; PMID 25514370]; Thr117 [KEA, PhosphoSite, RLIMS-P, SIGNOR, Sparser, dbPTM, phosphoELM; PMID 14610074, 16769825, 17457057, 20807437, 23955284, 29371939, 33211707]; Thr140 [KEA, PhosphoSite, phosphoELM; PMID 14610074]
CASP2: Ser384 [REACH, SIGNOR, Sparser; PMID 32811973]
CAVIN1: Ser300 [HPRD, PhosphoSite, phosphoELM]
CBX5: Ser92 [HPRD, PhosphoSite, phosphoELM]
CCDC86: Ser255 [HPRD, PhosphoSite]
CDCA2: Ser542 [SIGNOR; PMID 32938714]; Ser893 [PhosphoSite, REACH; PMID 29623276]; Ser977 [PhosphoSite, SIGNOR; PMID 32938714]; Ser981 [PhosphoSite, SIGNOR; PMID 32938714]
CDCA5: Ser33 [PhosphoSite, SIGNOR; PMID 23901111]; Ser79 [PhosphoSite]; Ser83 [HPRD, PhosphoSite, SIGNOR, phosphoELM; PMID 23901111]; Thr111 [PhosphoSite]; Thr115 [PhosphoSite]; Ser126 [PhosphoSite, SIGNOR; PMID 23901111]; Ser139 [PhosphoSite, SIGNOR; PMID 23901111]; Thr151 [PhosphoSite, SIGNOR; PMID 23901111]; Thr159 [PhosphoSite]; Ser164 [PhosphoSite, SIGNOR; PMID 23901111]
CDCA8: Ser154 [HPRD, PhosphoSite]; Ser165 [HPRD, PhosphoSite, RLIMS-P, dbPTM; PMID 28004745, 15249581, 18691976]; Ser219 [HPRD, PhosphoSite, phosphoELM]; Ser275 [HPRD, PhosphoSite, RLIMS-P; PMID 17483322]; Thr278 [PhosphoSite]
CDT1: Thr7 [PhosphoSite]; Thr102 [PhosphoSite]; Ser143 [PhosphoSite]; Thr358 [PhosphoSite]
CENPA: Ser7 [HPRD, KEA, PhosphoSite, RLIMS-P, SIGNOR, dbPTM, phosphoELM; PMID 11756469, 14667408, 15108802, 18239465]
CHMP4C: Ser210 [PhosphoSite, RLIMS-P, SIGNOR; PMID 22724069, 27126587, 28004745]; Ser214 [PhosphoSite, SIGNOR; PMID 22724069]; Ser215 [PhosphoSite, SIGNOR; PMID 22422861]
CKAP2: Thr39 [PhosphoSite]; Ser628 [PhosphoSite, RLIMS-P, SIGNOR; PMID 20458174]
COBLL1: Ser876 [PhosphoSite]; Ser914 [PhosphoSite]
CRYBG1: Thr232 [KEA; PMID 14722118]
DDA1: Ser33 [HPRD, PhosphoSite]
DDX3X: Ser594 [HPRD, PhosphoSite]
DDX3Y: Ser592 [PhosphoSite]
DDX52: Ser22 [PhosphoSite]
DEK: Thr67 [PhosphoSite]
DES: Ser12 [HPRD, KEA, NCI-PID, PhosphoNetworks, PhosphoSite, SIGNOR, dbPTM, phosphoELM; PMID 12686604]; Thr17 [HPRD, KEA, PhosphoNetworks, PhosphoSite, SIGNOR, dbPTM, phosphoELM; PMID 10574968, 12686604]; Ser60 [HPRD, KEA, NCI-PID, PhosphoNetworks, PhosphoSite, RLIMS-P, SIGNOR, dbPTM, phosphoELM; PMID 12686604]
DIAPH2: Thr66 [PhosphoSite]; Ser189 [PhosphoSite]; Ser196 [SIGNOR; PMID 21397845]; Ser813 [PhosphoSite]; Thr875 [PhosphoSite]
DSN1: Ser100 [PhosphoSite, SIGNOR; PMID 20471944]; Ser109 [HPRD, PhosphoSite, SIGNOR, phosphoELM; PMID 20471944]
GBF1: Ser174 [PhosphoSite]
GFAP: Thr7 [HPRD, KEA, PhosphoSite, SIGNOR, dbPTM, phosphoELM; PMID 12177195, 12686604, 9099667]; Ser13 [HPRD, KEA, PhosphoSite, SIGNOR, dbPTM, phosphoELM; PMID 12177195, 12686604, 2114109, 2155236, 7822264, 9099667]; Ser38 [HPRD, KEA, PhosphoSite, SIGNOR, dbPTM, phosphoELM; PMID 12177195, 12686604, 2114109, 2155236, 7822264, 9099667]
H1-4: Ser27 [RLIMS-P, SIGNOR; PMID 21511733]
H2BC11: Ser79 [PhosphoSite]; Tyr84 [PhosphoSite]
H2BC12: Ser79 [PhosphoSite]; Tyr84 [PhosphoSite]
H2BC14: Ser79 [PhosphoSite]; Tyr84 [PhosphoSite]
H2BC15: Ser79 [PhosphoSite]; Tyr84 [PhosphoSite]
H2BC17: Ser79 [PhosphoSite]; Tyr84 [PhosphoSite]
H2BC18: Ser79 [PhosphoSite]; Tyr84 [PhosphoSite]
H2BC19P: Ser79 [PhosphoSite]; Tyr84 [PhosphoSite]
H2BC20P: Ser79 [PhosphoSite]; Tyr84 [PhosphoSite]
H2BC21: Ser79 [PhosphoSite]; Tyr84 [PhosphoSite]
H2BC3: Ser79 [PhosphoSite]; Tyr84 [PhosphoSite]
H2BC5: Ser79 [PhosphoSite]; Tyr84 [PhosphoSite]
H2BC6: Ser79 [PhosphoSite]; Tyr84 [PhosphoSite]
H2BC9: Ser79 [PhosphoSite]; Tyr84 [PhosphoSite]
H3-3B: Ser11 [HPRD, KEA, NCI-PID, PhosphoNetworks, PhosphoSite, SIGNOR, dbPTM, phosphoELM; PMID 10469656, 12789343, 14722118, 15130946, 15537652, 16179389, 10464286, 11350965, 11856369, 12082625, 12588998, 14583461, 16222244, 12560483, 15681610, 15851689, 16185088]; Ser29 [HPRD, KEA, NCI-PID, PhosphoNetworks, PhosphoSite, dbPTM, phosphoELM; PMID 10464286, 14722118, 11350965, 11856369, 12082625, 16222244, 15681610, 15684425, 15851689, 16185088, 17924679, 19007248]
H3-4: Ser29 [dbPTM; PMID 18691976]
H3C13: Ser11 [dbPTM; PMID 10464286, 11856369, 12560483, 15681610, 16185088]; Ser29 [dbPTM; PMID 10464286, 11856369, 15681610, 15684425, 16185088]
H3C3: Thr4 [PhosphoSite]; Ser11 [KEA, PhosphoNetworks, PhosphoSite, SIGNOR, dbPTM, phosphoELM; PMID 12082625, 15108802, 15249581, 17938195, 12588998, 14583461, 10464286, 11856369, 12560483, 15681610, 16185088, 16457588]; Ser29 [HPRD, KEA, PhosphoNetworks, PhosphoSite, SIGNOR, dbPTM, phosphoELM; PMID 11278789, 12082625, 11856369, 21282660, 10464286, 15681610, 15684425, 16185088, 16457588, 17924679, 19007248]
HASPIN: Ser4 [PhosphoSite]; Ser93 [PhosphoSite, SIGNOR, dbPTM; PMID 21658950, 18669648]; Ser108 [PhosphoSite, SIGNOR; PMID 21658950]; Ser143 [PhosphoSite, SIGNOR, dbPTM; PMID 21658950, 18669648]
HDAC4: Ser265 [SIGNOR; PMID 22865920]
HDAC5: Ser278 [PhosphoSite, SIGNOR; PMID 22865920]; Ser279 [PhosphoSite]
HDAC9: Ser239 [SIGNOR; PMID 22865920]
HMGN2: Ser25 [HPRD, PhosphoSite]; Ser29 [HPRD, PhosphoSite, phosphoELM]
HMGN5: Ser20 [HPRD, PhosphoSite, phosphoELM]; Ser24 [HPRD, PhosphoSite, phosphoELM]
HNRNPU: Ser14 [PhosphoSite]; Ser26 [PhosphoSite]
HSP90AB1: Ser255 [HPRD, PhosphoSite, phosphoELM]; Ser452 [HPRD, PhosphoSite]
INCENP: Thr59 [PhosphoSite, RLIMS-P; PMID 26460953]; Ser72 [HPRD, PhosphoNetworks, PhosphoSite, phosphoELM]; Thr494 [PhosphoSite]; Ser518 [PhosphoSite]; Thr888 [HPRD, KEA; PMID 12925766, 18669648, 18691976, 20068231]; Ser889 [HPRD, KEA; PMID 12925766, 18669648, 18691976]; Ser890 [HPRD, KEA; PMID 12925766, 16565220, 18669648, 18691976]; Thr892 [HPRD, PhosphoSite, SIGNOR, dbPTM, phosphoELM; PMID 12925766, 16565220, 19369195]; Ser893 [HPRD, PhosphoNetworks, PhosphoSite, SIGNOR, dbPTM, phosphoELM; PMID 12925766, 16565220, 18669648, 18691976]; Ser894 [HPRD, KEA, PhosphoSite, RLIMS-P, SIGNOR, Sparser, dbPTM, phosphoELM; PMID 12925766, 27512725, 16565220, 18669648, 18691976]; Ser895 [KEA; PMID 12925766, 16565220]; Ser899 [HPRD, KEA, PhosphoSite, phosphoELM; PMID 12925766]
KIF20A: Ser878 [PhosphoSite, RLIMS-P, SIGNOR; PMID 27939310]
KIF23: Ser708 [PhosphoSite]; Ser714 [PhosphoSite, phosphoELM; PMID 15854913]; Ser812 [HPRD, PhosphoSite, RLIMS-P; PMID 20451386]; Ser911 [HPRD, KEA, PhosphoSite, phosphoELM; PMID 16461284]
KIF2C: Ser95 [KEA, PhosphoNetworks, PhosphoSite, SIGNOR, dbPTM, phosphoELM; PMID 14960279, 17567953]; Ser109 [PhosphoSite]; Ser111 [HPRD, PhosphoSite, SIGNOR; PMID 17567953]; Ser115 [HPRD, PhosphoNetworks, PhosphoSite]; Ser192 [PhosphoNetworks, PhosphoSite, RLIMS-P, SIGNOR, Sparser; PMID 17567953, 26148251, 34062782]
KIF4A: Thr799 [PhosphoSite, RLIMS-P, SIGNOR; PMID 23940115, 25512391, 28992084]; Ser801 [PhosphoSite]
KNL1: Ser24 [PhosphoSite, SIGNOR; PMID 20471944]; Ser60 [HPRD, PhosphoSite, SIGNOR, Sparser, phosphoELM; PMID 20471944, 29623276]
KRT8: Thr6 [PhosphoSite]
LMO7: Ser15 [HPRD, PhosphoSite]; Ser300 [PhosphoSite]; Ser466 [HPRD, PhosphoSite]; Ser751 [PhosphoSite]
MAPRE3: Ser176 [PhosphoSite, RLIMS-P, SIGNOR; PMID 23712260]
MCL1: Thr301 [PhosphoSite]
MIS18A: Ser36 [PhosphoSite]
MISP: Ser348 [HPRD, PhosphoSite]
MKI67: Ser374 [HPRD, PhosphoSite, phosphoELM]; Ser538 [HPRD, PhosphoSite, phosphoELM]
MPHOSPH10: Thr332 [PhosphoSite]
MYBBP1A: Ser1303 [HPRD, PhosphoSite, SIGNOR, phosphoELM; PMID 20177074]
MYH10: Thr1847 [PhosphoSite]
MYL12B: Ser20 [HPRD, PhosphoSite]
MYL9: Ser20 [KEA; PMID 11098131]
NAGK: Ser76 [PhosphoSite]; Ser122 [HPRD, PhosphoSite, phosphoELM]
NDC80: Ser5 [PhosphoSite, RLIMS-P, SIGNOR; PMID 20471944, 23569217]; Ser15 [PhosphoSite, SIGNOR; PMID 20471944]; Ser44 [PhosphoSite, SIGNOR; PMID 20471944]; Thr49 [PhosphoSite]; Ser55 [HPRD, PhosphoSite, phosphoELM]; Ser69 [HPRD, PhosphoSite]
NELFE: Ser131 [HPRD, PhosphoSite, phosphoELM]
NFKBIA: Ser32 [PhosphoSite]; Ser63 [PhosphoSite]; Ser262 [PhosphoSite]
NINL: Ser185 [PhosphoSite, SIGNOR; PMID 20864540]; Ser448 [PhosphoSite, SIGNOR; PMID 20864540]; Ser585 [PhosphoSite, SIGNOR; PMID 20864540]
NPM1: Ser125 [PhosphoSite, Sparser; PMID 32606971]
NSUN2: Ser139 [HPRD, KEA, NCI-PID, PhosphoSite, REACH, RLIMS-P, SIGNOR, Sparser, dbPTM; PMID 17215513, 22395603, 25233213, 34512153]
NUDC: Thr40 [PhosphoSite, RLIMS-P; PMID 27074040]
NUMA1: Thr1811 [HPRD, PhosphoSite]; Ser1969 [HPRD, PhosphoSite, phosphoELM]; Ser2047 [HPRD, PhosphoSite]; Thr2055 [HPRD, PhosphoSite, phosphoELM]
NUSAP1: Ser240 [HPRD, PhosphoSite, phosphoELM]
PARD3: Ser962 [PhosphoSite]
PKM: Thr45 [PhosphoSite, RLIMS-P; PMID 25412762]
PLEC: Thr2886 [HPRD, PhosphoSite]
PLEKHG6: Thr540 [PhosphoSite]; Ser543 [PhosphoSite]; Thr544 [PhosphoSite, SIGNOR; PMID 24482237]; Ser546 [PhosphoSite]; Thr620 [PhosphoSite]; Ser645 [PhosphoSite]; Ser697 [PhosphoSite]
PLK1: Thr210 [PhosphoSite, REACH, RLIMS-P, SIGNOR, Sparser; PMID 25871386, 26206521]
PPHLN1: Ser110 [HPRD, PhosphoSite, phosphoELM]
PRKDC: Ser511 [PhosphoSite]
PRRC2C: Ser1013 [PhosphoSite]
RACGAP1: Ser144 [HPRD, KEA, PhosphoNetworks, PhosphoSite, SIGNOR, phosphoELM; PMID 14744859, 18669648, 19007248]; Thr145 [HPRD, KEA, PhosphoSite, SIGNOR; PMID 14744859, 19007248]; Ser185 [HPRD, KEA, PhosphoNetworks, PhosphoSite, SIGNOR, phosphoELM; PMID 14744859, 17287340]; Thr186 [HPRD, KEA, PhosphoSite, SIGNOR; PMID 14744859]; Ser187 [HPRD, KEA, PhosphoSite, SIGNOR, phosphoELM; PMID 14744859, 17287340]; Thr249 [PhosphoNetworks, PhosphoSite]; Ser387 [HPRD, KEA, PhosphoNetworks, PhosphoSite, SIGNOR, Sparser, dbPTM, phosphoELM; PMID 12689593, 17178910]; Ser410 [HPRD, KEA, phosphoELM; PMID 12689593, 15108802]
RASSF1: Ser203 [PhosphoSite]; Ser207 [PhosphoSite, RLIMS-P, SIGNOR; PMID 19276349, 19887622]
RB1: Ser780 [HPRD, PhosphoSite, REACH, Sparser; PMID 27496133, 27933271]
RBM14: Ser618 [PhosphoSite]; Ser649 [HPRD, PhosphoSite, phosphoELM]
RBM3: Ser147 [HPRD, PhosphoSite, phosphoELM]
RBMX: Ser326 [HPRD, PhosphoSite, phosphoELM]
RBMXL1: Ser326 [PhosphoSite]
RIF1: Ser2205 [HPRD, PhosphoSite, phosphoELM]
RPL21: Ser104 [PhosphoSite]
RPL8: Ser130 [PhosphoSite]
RPRD1B: Ser145 [PhosphoSite, SIGNOR; PMID 30518842]
RPS10: Thr118 [PhosphoSite]
RSL1D1: Thr312 [PhosphoSite]
RUNX3: Thr14 [PhosphoSite]; Thr173 [PhosphoSite]
SEPTIN1: Ser253 [HPRD, PhosphoSite; PMID 16179162, 20058876]; Ser312 [HPRD, PhosphoSite; PMID 16179162]; Ser320 [HPRD, PhosphoSite; PMID 16179162]
SH2D4A: Ser261 [HPRD, PhosphoSite]
SHCBP1: Ser634 [PhosphoSite, RLIMS-P, SIGNOR; PMID 23704356]
SKA3: Ser159 [RLIMS-P, SIGNOR; PMID 22371557]
SSH3: Ser37 [HPRD, PhosphoSite, phosphoELM]
SSU72: Ser3 [PhosphoSite]; Ser4 [PhosphoSite]; Ser19 [PhosphoSite, SIGNOR; PMID 24149858]
SUPT16H: Thr494 [PhosphoSite]
TERF1: Ser404 [REACH, SIGNOR, Sparser; PMID 29040668]
TP53: Ser183 [PhosphoSite, SIGNOR, dbPTM; PMID 22611192, 20959462]; Thr211 [PhosphoSite, SIGNOR; PMID 22611192]; Ser215 [PhosphoSite, RLIMS-P, SIGNOR, phosphoELM; PMID 22611192]; Ser269 [PhosphoSite, RLIMS-P, SIGNOR, Sparser, dbPTM; PMID 20959462, 27933271]; Thr284 [PhosphoSite, SIGNOR, Sparser, dbPTM; PMID 20959462, 27933271]
TP53BP1: Ser1342 [PhosphoSite, REACH, SIGNOR, Sparser; PMID 28415769]
USP13: Ser114 [PhosphoSite]
UTP3: Ser462 [HPRD, PhosphoSite]
VIM: Ser72 [HPRD, KEA, NCI-PID, PhosphoSite, RLIMS-P, Sparser, dbPTM, phosphoELM; PMID 9565595, 12458200, 15676024, 33525953, 14762106, 18669648, 19007248]; Ser73 [HPRD, KEA, PhosphoNetworks, PhosphoSite, SIGNOR, phosphoELM; PMID 11420699, 11895474, 12458200, 14722118, 17081983, 15676024]
WWC1: Ser539 [PhosphoSite, SIGNOR; PMID 21878642]
YY1: Ser180 [RLIMS-P, SIGNOR; PMID 23226345]; Ser184 [HPRD, PhosphoSite, RLIMS-P, SIGNOR, phosphoELM; PMID 23226345]
ZFYVE19: Ser22 [PhosphoSite]
ZWINT: Ser250 [PhosphoSite, SIGNOR; PMID 21775627]; Thr251 [PhosphoSite, RLIMS-P, SIGNOR; PMID 21775627]; Ser262 [PhosphoSite, SIGNOR; PMID 21775627]

Enzyme: AURKB
Protein name: Aurora kinase B